Retinoid Metabolic Process 4 (Mouse)
Organism: Mus musculus
Type: Gene Ontology causal activity model
Gene products: Adh1, Bco1, Dhrs3, Ldlr, Lpl, Lrat, Rbp1, Rbp2

Activities:
1. enzyme-substrate adaptor activity, enabled by Rbp2 [sequence orthology: PMID 3417642]
   part of: retinoid metabolic process [PMID 12138113, PMID 3417642, PMID 35552670]
   primary input: all-trans-retinal
   directly negatively regulates (-) step 2 (retinal dehydrogenase (NAD+) activity)
   provides input for step 3 (Dhrs3 all-trans-retinol dehydrogenase (NADP+) activity)
2. retinal dehydrogenase (NAD+) activity
   input: NAD(1-)
   part of: retinoic acid biosynthetic process
   primary input: all-trans-retinal
3. all-trans-retinol dehydrogenase (NADP+) activity, enabled by Dhrs3 [mutant phenotype: PMID 24005908]
   provides input for step 4 (Lrat phosphatidylcholine-retinol O-acyltransferase activity)
4. phosphatidylcholine-retinol O-acyltransferase activity, enabled by Lrat [mutant phenotype: PMID 16115871]
   occurs in: endoplasmic reticulum membrane
   part of: retinoid metabolic process [PMID 16115871]
   provides input for step 5 (chylomicron retinoid binding)
5. retinoid binding, enabled by chylomicron
   input: unnamed entity
   occurs in: cytosol
   part of: chylomicron assembly
   is causally upstream of step 6 (activity)
6. molecular function not specified
   part of: secretion
   primary input: all-trans-retinyl ester (part of chylomicron)
   is causally upstream of step 7 (activity)
7. molecular function not specified
   occurs in: extracellular region
   part of: chylomicron remodeling
   provides input for step 8 (Lpl lipoprotein lipase activity)
8. lipoprotein lipase activity, enabled by Lpl [genetic interaction: PMID 25589507]
   occurs in: extracellular region [PMID 25589507]
   output: long-chain fatty acid; diglyceride
   part of: retinoid metabolic process [PMID 25589507]
   is causally upstream of step 9 (Ldlr low-density lipoprotein particle receptor activity)
9. low-density lipoprotein particle receptor activity, enabled by Ldlr [mutant phenotype: PMID 8798405]
   occurs in: plasma membrane (part of hepatocyte) [PMID 8798405]
   part of: retinoid metabolic process [PMID 8798405]
   is causally upstream of step 10 (all-trans-retinyl-palmitate hydrolase, all-trans-retinol forming activity)
10. all-trans-retinyl-palmitate hydrolase, all-trans-retinol forming activity
   water => hydron + all-trans-retinol
   occurs in: early endosome (part of hepatocyte)
   part of: retinoid metabolic process
   provides input for step 11 (Rbp1 all-trans-retinol binding)
11. all-trans-retinol binding, enabled by Rbp1 [direct assay, genetic interaction: PMID 15193143, PMID 23362116]
   input: all-trans-retinol [PMID 23362116]
   occurs in: cytosol (part of hepatocyte)
   part of: retinoid metabolic process
   directly negatively regulates (-) step 12 (Adh1 all-trans-retinol dehydrogenase (NAD+) activity)
   provides input for step 13 (molecular carrier activity)
12. all-trans-retinol dehydrogenase (NAD+) activity, enabled by Adh1 [genetic interaction: PMID 15193143]
13. molecular carrier activity
   part of: retinol transport (primary input all-trans-retinol)
   provides input for step 14 (Rbp1 all-trans-retinol binding)
14. all-trans-retinol binding, enabled by Rbp1 [direct assay, genetic interaction: PMID 15193143, PMID 23362116]
   input: all-trans-retinol [PMID 23362116]
   occurs in: cytosol
   part of: lipid storage (part of retinoid metabolic process; occurs in hepatic stellate cell; primary input all-trans-retinyl ester) [PMID 10487743]
   directly negatively regulates (-) step 15 (Adh1 all-trans-retinol dehydrogenase (NAD+) activity)
   provides input for step 16 (Lrat O-palmitoyltransferase activity)
15. all-trans-retinol dehydrogenase (NAD+) activity, enabled by Adh1 [genetic interaction: PMID 15193143]
16. O-palmitoyltransferase activity, enabled by Lrat [direct assay: PMID 10487743, PMID 11108736]
   occurs in: endoplasmic reticulum membrane
   output: all-trans-retinyl ester
   part of: lipid storage (part of retinoid metabolic process; occurs in hepatic stellate cell; primary input all-trans-retinyl ester) [PMID 14684738, PMID 16115871]
17. beta-carotene 15,15'-dioxygenase activity, enabled by Bco1 [direct assay: PMID 11418584]
   part of: retinoid metabolic process [PMID 11418584]
   primary output: all-trans-retinal